N(7)-methylguanine-tRNA biosynthesis in Mycoplasmoides gallisepticum (strain R(low / passage 15 / clone 2)) (Mycoplasma gallisepticum)

Class: tRNA modification

Member: tRNA (guanine-N(7)-)-methyltransferase, gene trmB (MYCGA3170), UniProt Q7NBG2, EC 2.1.1.33
  guanosine(46) in tRNA + S-adenosyl-L-methionine = N(7)-methylguanosine(46) in tRNA + S-adenosyl-L-homocysteine [RHEA:42708]
  Evidence for the pathway: by sequence model
